The pathway for phosphatidic acid (PA) formation in B
Thematic Review Series: Glycerolipids. Acyltransferases in bacterial glycerophospholipid synthesis. Yong-Mei Zhang, et al. J Lipid Res. 2008 Sep;49(9):1867-1874. PMC2515527, F3

The pathway for phosphatidic acid (PA) formation in B. subtilis (Gram-positive). The acyl-ACP end products of type II fatty acid synthesis are converted to acyl-PO4 by the soluble protein PlsX. These acyl-ACPs are feedback inhibitors of type II fatty acid synthesis (FASII), and it is thought that regulation at the PlsX step coordinates fatty acid and phospholipid synthesis. Acyl-PO4 then serves as a substrate for PlsY, an integral membrane protein that acylates the 1-position of glycerol-P. The LPA is converted to phosphatidic acid by the acyl-ACP-specific PlsC. B. subtilis has two acyl-CoA synthetases to convert exogenous fatty acids to acyl-CoA and a fatty acid β-oxidation system; however, the acyl-CoA derived from exogenous fatty acid is not used as an acyl donor in glycerolipid synthesis.
